Drug: Alogliptin benzoate and metformin hydrochloride
KEGG drug D10253
Also called: Kazano (TN); Vipdomet (TN)

Properties
* Component: Alogliptin benzoate, Metformin hydrochloride

Efficacy
* Antidiabetic

Diseases
* Type 2 diabetes mellitus

Interactions
* Drug interaction

Class
* Antidiabetic agent
* DG02044  Hypoglycemic agent
* DG03032  Combination of metformin and DPP-4 inhibitor

Classification
* Anatomical Therapeutic Chemical (ATC) classification > A ALIMENTARY TRACT AND METABOLISM > A10 DRUGS USED IN DIABETES > A10B BLOOD GLUCOSE LOWERING DRUGS, EXCL. INSULINS > A10BD Combinations of oral blood glucose lowering drugs > A10BD13 Metformin and alogliptin
* USP drug classification > Blood Glucose Regulators > Antidiabetic Combinations > Alogliptin Benzoate/ Metformin Hydrochloride
* Therapeutic category of drugs in Japan > 3  Agents affecting metabolism > 39  Other agents affecting metabolism > 396  Antidiabetic agents > 3969  Others
* Drug groups > Antidiabetic agent > DG02044  Hypoglycemic agent > DG03032  Combination of metformin and DPP-4 inhibitor
* Drug classes > Antidiabetic agent > DG02044  Hypoglycemic agent
* New drug approvals in Europe [br08329.html] > European public assessment reports (EPAR) authorised medicine

Comment
* Therapeutic category: 3969
* ATC code: A10BD13
* Product: D10253<JP/US>

Cross-references
* PubChem: 163312284
